Kinetic measurements of one enzymatic reaction
Rhodococcus erythropolis: monocyclic monoterpene ketone monooxygenase (EC 1.14.13.105), P82679. Source: Purification and characterization of a Baeyer-Villiger mono-oxygenase from Rhodococcus erythropolis DCL14 involved in three different monocyclic monoterpene degradation pathways (PMID 10769172).
  forward direction; rate law Michaelis-Menten; pH 9.5, 30 °C; concentration((1R,4S)-Menthone) 5e-05 to 0.001 M, kcat/Km((1R,4S)-Menthone) 3e+04 M^-1 s^-1, concentration(NADPH) 0.0002 M, kcat 3.6 s^-1, concentration(unknown compound) 0.04 mg/ml, Km((1R,4S)-Menthone) 0.00012 M

Reaction: H+ + NADPH + O2 + (1R,4S)-Menthone <-> H2O + NADP+ + (4R,7S)-7-Isopropyl-4-methyl-2-oxo-oxepanone (SABIO-RK)